Pathway figure: Cartoon of metabolite changes in biochemical pathways after rotenone treatment
Paper: Complex I Dysfunction Redirects Cellular and Mitochondrial Metabolism in Arabidopsis. Marie Garmier, et al. Plant Physiol. 2008 Nov;148(3):1324-1341. PMC2577250, F7

Caption: Cartoon of metabolite changes in biochemical pathways after rotenone treatment. The data from were layered onto a metabolic pathway cartoon and annotated by the timing of the first significant change in metabolite abundance after rotenone treatment.
